Protein lipoylation via endogenous pathway in Haemophilus influenzae (strain 86-028NP)

Class: Protein modification

Sub-pathway: protein N(6)-(lipoyl)lysine from octanoyl-[acyl-carrier-protein]
Step 1 of 2: Octanoyltransferase, gene lipB (NTHI0034), UniProt Q4QPL7, EC 2.3.1.181
  octanoyl-[ACP] + L-lysyl-[protein] = N(6)-octanoyl-L-lysyl-[protein] + holo-[ACP] + H(+) [RHEA:17665]
  Location: Cytoplasm
  Evidence for the pathway: by sequence model
Step 2 of 2: Lipoyl synthase, gene lipA (NTHI0033), UniProt Q4QPL8, EC 2.8.1.8
  [[Fe-S] cluster scaffold protein carrying a second [4Fe-4S](2+) cluster] + N(6)-octanoyl-L-lysyl-[protein] + 2 oxidized [2Fe-2S]-[ferredoxin] + 2 S-adenosyl-L-methionine + 4 H(+) = [[Fe-S] cluster scaffold protein] + N(6)-[(R)-dihydrolipoyl]-L-lysyl-[protein] + 4 Fe(3+) + 2 hydrogen sulfide + 2 5'-deoxyadenosine + 2 L-methionine + 2 reduced [2Fe-2S]-[ferredoxin] [RHEA:16585]
  Cofactors: [4Fe-4S] cluster
  Location: Cytoplasm
  Function: Catalyzes the radical-mediated insertion of two sulfur atoms into the C-6 and C-8 positions of the octanoyl moiety bound to the lipoyl domains of lipoate-dependent enzymes, thereby converting the octanoylated domains into lipoylated derivatives.
  Evidence for the pathway: by sequence model
